MNXR186463: reaction in the MetaNetX namespace

Reaction: 3 a reduced two electron carrier (MNXM36) + DsrC-L-cysteine-S-sulfate (MNXM744385) = DsrC-persulfides (MNXM739904) + 3 Acceptor (MNXM8975) + 3 H2O (WATER)
Not balanced or not checked.
Compounds:
- a reduced two electron carrier (MNXM36; metacycM:Donor-H2), H4*, charge 0, SMILES [H][*]([H])([H])[H]
- DsrC-L-cysteine-S-sulfate (MNXM744385; seedM:cpd37218), C6H10N2O5S3*3, charge 0, SMILES [*][NH2+][C@@H](C[S-])C(=O)[*][NH2+][C@@H](CSS(=O)(=O)[O-])C([*])=O
- DsrC-persulfides (MNXM739904; seedM:cpd26985), C6H11N2O2S3*3, charge 1, SMILES [*][NH2+][C@@H](CS)C(=O)[*][NH2+][C@@H](CS[S-])C([*])=O
- Acceptor (MNXM8975; keggC:C00028)
- H2O (WATER; mnx:WATER), H2O, charge 0, SMILES [H]O[H]

The same reaction in each source database:
- ModelSEED rxn45719: 3 H2O + 3 Acceptor + DsrC-persulfides = H+ + 3 Donor-H2 + DsrC-L-cysteine-S-sulfate
